DPY19L2P1: innate immunity interactions
Curated in InnateDB. Organism: Homo sapiens.

- APP physically associates with DPY19L2P1 (physical association). protein array, PMID 21832049